Mu Opioid Receptor Agonism leading to Analgesia via K Channel Opening
Adverse outcome pathway 233, AOP-Wiki. Short name: Mu Opioid Receptor Agonism to Analgesia via K Channel

Abstract:
Agonism of the opioid receptors leads to the release of G proteins mimicking the body’s natural analgesia pathways (which are activated by endorphins). The released G proteins move to effectors in the cell to initiate their function. For the Gβγ, one of these is the K+ ion channel. Opening of the voltage-sensitive K+ channel allows K+ ions to flow out of the neuron, leading to a decrease in the concentration of K+ ions in the presynaptic neuron. An increase in the negative charge within the neuron is known as hyperpolarization. Hyperpolarization of a cell membrane inhibits action potentials by increasing the stimulus required to move the membrane potential to the action potential threshold. Mu opioid receptors are found in peripheral sensory nerves explaining their analgesic activity.
This putative AOP has been constructed using literature knowledge to provide qualitative information to link in silico predictions to adverse outcomes.

Events in order:
1. Molecular initiating event: Mu Opioid Receptor Agonism [molecular level]
2. Key event: Release of G Proteins [cellular level]
3. Key event: Opening of G protein gated inward rectifying K channels [cellular level]
4. Key event: hyperpolarisation, neuron [cellular level]
5. Adverse outcome: Analgesia [individual level]

Causal links:
- Mu Opioid Receptor Agonism -> Release of G Proteins (adjacent, evidence high)
- Release of G Proteins -> Opening of G protein gated inward rectifying K channels (adjacent, evidence high)
- Opening of G protein gated inward rectifying K channels -> hyperpolarisation, neuron (adjacent, evidence high)
- hyperpolarisation, neuron -> Analgesia (non-adjacent, evidence high)

Overall assessment:
Below direct quotes from literature sources provide evidence for each KE and KER.
Mu opioid receptor agonism leading to release of G proteins
“When the [G protein coupled] receptor is occupied, the alpha subunit is uncoupled and forms a complex which interacts with cellular systems to produce and effect” LA Chahl 1996
“Once the [opioid] receptor is activated, it releases a portion of the G protein, which diffuses within the membrane until it reaches its target” AM Trescot 2008
“Following activation by an agonist…the Gα and Gβγ subunits dissociate from one another and subsequently act on various intracellular effector pathways” R Al-Hasani 2011
“The activation of the three (μ, δ, κ) opioid receptors leads to Gi/o protein activation” K Ikeda 2002
Release of G proteins leading to opening of G protein coupled inward rectifying K channel
“After Gαi dissociation from Gβγ, the Gα protein subunit moves on to directly interact with the G-protein gated inward rectifying potassium channel, Kir3. Channel deactivation happens after the GTP to GDP hydrolysis and Gβγ removal from interaction with the channel” R Al-Hasani 2011 (this is highlighted in red as I believe it counters the first part of the statement and confirms, as other evidence suggests that the βγ subunit is responsible for K channel opening)
“The activated Gi/o protein activates the GIRK (G protein-activated inwardly rectifying potassium) channel” K Ikeda 2002
“GIRK channels are activated by various GPCRs, such as Mu opioid receptor” K Ikeda 2002
“GIRK channel opening is triggered by the direct action of Gβγ released from PTX (pertussis toxin) -sensitive G proteins, including Gi and Go” K Ikeda 2002
“Single-channel current measurements unexpectedly indicate that the βγ, and not the α subunits, are responsible for activating the muscarinic-gated potassium channel” DE Logothetis 1987
Opening of G protein coupled inward rectifying K channel leading to hyperpolarization of presynapse
“Opioids open voltage-sensitive K+ channels and thus increase outward movement of K+ from neurons” LA Chahl 1996
“[see previous statement] This process causes hyperpolarization and inhibits tonic neural activity” R Al-Hasani 2011
“Activation of GIRK channels induces hyperpolarization of the neurons via efflux of potassium ions and ultimately reduces neural excitability and heart rate” K Ikeda 2002
Hyperpolarization of presynapse leading to analgesia
“Opioids have been proposed to inhibit neurotransmitter release… by enhancing outward movement of potassium ions” LA Chahl 1996
“increased outward movement of K+ is the most likely mechanism for the postsynaptic hyperpolarization and inhibition of neurons induced by opioids throughout the nervous system. However, it remains to be definitively established that this mechanism is also involved in the presynaptic action of opioids to inhibit neurotransmitter release” LA Chahl 1996
“There appears to be two mechanisms by which the transmission of pain sensations are depressed; hyperpolarization of interneurons within the dorsal cord and depressing the release of the neurotransmitters associated with pain transmission” J Lipp 1991
“activation of GIRK channels…produce cell membrane hyperpolarization” A Ledonne 2011
Neuronal Location
“the functionally exclusive localization of opioid receptors to primary afferent (but not sympathetic) neurons” C Stein 2013
“Opiate receptors are manufactured by primary sensory neurons (dorsal root ganglion or DRG cells) and transported centrally” RE Coggeshall 1997
“Opiate receptors have also been demonstrated peripherally in fine cutaneous nerves by light microscopic techniques” RE Coggeshall 1997

References:
Al-Hasani R., Bruchas M.R. (2011) Anesthesiology. 115, 1363.
Chahl L.A. (1996) Aust. Prescr. 19, 63.
Coggeshall R.E. (1997) Brain Res. 764, 126.
Ikeda K. (2002) Neurosci. Res. 44, 121.
Ledonne A., Berretta N., Davoli A., et al. (2011) Front. Sys. Neurosci. 5, 1.
Lipp J. (1991) Clin Neuropharmacol. 14, 131.
Logothetis D.E., Kurachi Y., Galper J., et al. (1987) Nature 325, 321.
Stein C. (2012) Madame Curie Bioscience Database (online)
Trescot A.M., Datta S., Lee M., Hansen H. (2008) Pain Phys. 11, S133.